Enzyme: (+)-neomenthol dehydrogenase
EC 1.1.1.208
Class: Oxidoreductases > Acting on the CH-OH group of donors > With NAD+ or NADP+ as acceptor
Systematic name: (+)-neomenthol:NADP+ oxidoreductase
Also called: monoterpenoid dehydrogenase

[Reaction]
(+)-neomenthol + NADP+ = (-)-menthone + NADPH + H+

[Reactions in KEGG]
(+)-Neomenthol + NADP+ <=> (-)-Menthone + NADPH + H+ (R02548)

[Substrates]
(+)-neomenthol; NADP+

[Products]
(-)-menthone; NADPH; H+

[Pathways]
Monoterpenoid biosynthesis (map00902)
Biosynthesis of secondary metabolites (map01110)

[Comment]
Not identical with EC 1.1.1.207 (-)-menthol dehydrogenase. Acts also on a number of other cyclohexanols and cyclohexenols.

[Orthologs]
(+)-neomenthol dehydrogenase (K15095): Arabidopsis SDR2, SDR1

[History]
EC 1.1.1.208 created 1984

[References]
Kjonaas R et al. Metabolism of Monoterpenes: Conversion of l-Menthone to l-Menthol and d-Neomenthol by Stereospecific Dehydrogenases from Peppermint (Mentha piperita) Leaves. Plant Physiol 69:1013-1017 (1982) PMID:16662335
